# glucose-6-phosphatase
KEGG ortholog K01084
Symbol: G6PC
EC: 3.1.3.9

Reactions catalysed:
D-Glucose 6-phosphate + H2O <=> D-Glucose + Orthophosphate (R00303)
alpha-D-Glucose 6-phosphate + H2O <=> alpha-D-Glucose + Orthophosphate (R01788)

Pathways:
Glycolysis / Gluconeogenesis (map00010)
Galactose metabolism (map00052)
Starch and sucrose metabolism (map00500)
Metabolic pathways (map01100)
Biosynthesis of secondary metabolites (map01110)
FoxO signaling pathway (map04068)
PI3K-Akt signaling pathway (map04151)
AMPK signaling pathway (map04152)
Insulin signaling pathway (map04910)
Adipocytokine signaling pathway (map04920)
Glucagon signaling pathway (map04922)
Insulin resistance (map04931)
Carbohydrate digestion and absorption (map04973)

Diseases:
Glycogen storage disease (H00069)
Neutropenic disorders (H00100)
Darsun syndrome (H00939)
Hepatic glycogen storage disease (H01760)
Glycogen storage disease type I (H01939)

Functional classification:
Enzymes > 3. Hydrolases > 3.1  Acting on ester bonds > 3.1.3  Phosphoric-monoester hydrolases > 3.1.3.9  glucose-6-phosphatase

Genes in model organisms:
Homo sapiens (human): G6PC1, G6PC2, G6PC3
Mus musculus (house mouse): G6pc1, G6pc2, G6pc3
Drosophila melanogaster (fruit fly): G6P
Rattus norvegicus (rat): G6pc1, G6pc3, G6pc2
Danio rerio (zebrafish): g6pc1b, g6pc1a.1, g6pc1a.2, g6pc3

Cross-references:
GO: 0004346

References:
Hutton JC and O'Brien RM. Glucose-6-phosphatase catalytic subunit gene family. J Biol Chem 284:29241-5 (2009) doi:10.1074/jbc.R109.025544
Pan CJ et al. Transmembrane topology of glucose-6-phosphatase. J Biol Chem 273:6144-8 (1998) PMID:9497333
